Text mining of the figure suggests these Homo sapiens genes: PLA2G2A, LPL, EGFR, PIK3CA, TYMS, PDK4

Caption: Graphical abstract to present metabolic heterogeneity in central and peripheral tumour areas of LumA and LumB. Red and blue line indicate positive and negative correlations and red and blue arrow means increase and decrease in central or peripheral areas. Metabolites highlighted in bold were detected within the NMR spectroscopy‐based metabolomics approach. Pink underlines indicate metabolites that are used as imaging tracers. Green circles represent significantly differentially expressed genes associated with metabolic pathways. α‐KG, α‐ketoglutarate; ATP, adenosine triphosphate; ADP, adenosine diphosphate; BCAAs, branched‐chain amino acids; CDP‐choline, cytidine diphosphocholine; CMP, cytidine monophosphate; CD36, Cluster of Differentiation 36 molecule; CDP‐ethanolamine, cytidine diphosphoethanolamine; CTP, phosphocholine cytidylyltransferases; DAG, diacylglycerol; EGFR, epidermal growth factor receptor; LPL, lipoprotein lipase; PLA2G2A, phospholipase A2 group IIA; PIK3CA, phosphatidylinositol‐4,5‐bisphosphate 3‐kinase catalytic subunit alpha; PPi, polyphosphoinositide; PDK4; pyruvate dehydrogenase kinase 4; TYMS, thymidylate synthase; TCA, tricarboxylic acid cycle
Paper: Image‐guided metabolomics and transcriptomics reveal tumour heterogeneity in luminal A and B human breast cancer beyond glucose tracer uptake. Qianlu Yang, et al. Clin Transl Med. 2024 Feb;14(2). PMC10853679, F7
Pathway figure: Graphical abstract to present metabolic heterogeneity in central and peripheral tumour areas of LumA and LumB
